EC 5.4.99.39: beta-amyrin synthase (BRENDA) (part 3 of 3)
Reaction: (3S)-2,3-epoxy-2,3-dihydrosqualene = beta-amyrin

Protein in Glycyrrhiza uralensis: D7P7W7 [Ma 2018]
Natural substrates and products in Glycyrrhiza uralensis: (3S)-2,3-epoxy-2,3-dihydrosqualene <=> beta-amyrin [Ma 2018]
Function in Glycyrrhiza uralensis: evolution (analysis of conserved domains and the evolutionary relationships between different beta-amyrin synthases from plants, sequence comparisons and phylogenetic analysis, detailed overview. The enzyme belongs to the family of oxidosqualene cyclases (OSC)) [Ma 2018]; metabolism (beta-amyrin synthase (beta-AS) is an important key enzyme in the mevalonic acid (MVA) pathway. It is a cyclase responsible for cyclization of 2,3-oxidosqualene into beta-amyrin, which is defined as an important branch point between primary and secondary metabolism. beta-AS is responsible for the production of oleanane-type triterpene saponin) [Ma 2018]; physiological function (beta-amyrin synthase is one of the most important key enzymes for triterpene skeleton formation in higher plants) [Ma 2018]
Source tissue in Glycyrrhiza uralensis: analysis of temporal and spatial specificity of the expression of beta-AS [Ma 2018]
Subunits in Glycyrrhiza uralensis: x * 87073, sequence calculation [Ma 2018]
pI in Glycyrrhiza uralensis: 6.19 (sequence calculation) [Ma 2018]
Cloning in Glycyrrhiza uralensis: gene beta-AS, sequence comparisons and phylogenetic analysis [Ma 2018]
Names used in Glycyrrhiza uralensis: beta-AS [Ma 2018]

Protein in Psammosilene tunicoides: PBA (A5A5F1) [Liu 2014]
Natural substrates and products in Psammosilene tunicoides: (3S)-2,3-epoxy-2,3-dihydrosqualene <=> beta-amyrin [Liu 2014]
Substrates and products in Psammosilene tunicoides: product measurement by HPLC [Liu 2014]
Function in Psammosilene tunicoides: metabolism (the enzyme plays a key role in the biosynthesis of triterpenoid saponins) [Liu 2014]; physiological function (the enzyme plays a key role in the biosynthesis of triterpenoid saponins) [Liu 2014]
Cloning in Psammosilene tunicoides: gene PBA, DNA and amino acid sequence determination and analysis, functional recombinant expression in Escherichia coli strain BL21 [Liu 2014]
Purification in Psammosilene tunicoides: functional recombinant enzyme from Escherichia coli strain BL21 [Liu 2014]
Names used in Psammosilene tunicoides: PBA [Liu 2014]

Protein in Arabidopsis thaliana: studied in [Kushiro 1999]; BAS (B6EXY6) [Shibuya 2009]
Reaction and mechanism in Arabidopsis thaliana: (3S)-2,3-epoxy-2,3-dihydrosqualene = beta-amyrin (no scrambling of methyl groups is observed during beta-amyrin formation, the isopropyl group of the lupenyl cation intermediate must be held tightly during product formation) [Kushiro 1999]
Substrates and products in Arabidopsis thaliana: (S)-2,3-oxidosqualene -> beta-amyrin [Shibuya 2009]
Variants in Arabidopsis thaliana: construction of chimeric proteins using beta-amyrin synthase from Panax ginseng and lupeol synthase from Arabidopsis thaliana. Chimera with N-terminal half of beta-amyrin synthase and C-terminal half of lupeol synthase produces beta-amyrin and lupeol in ratio 3:1. Chimera with only the second quarter of the N-terminus from beta-amyrin synthase, produces beta-amyrin and lupeol in a 4:1 ratio, while another chimera created by mixed PCR produces beta-amyrin and lupeol in a 1:4 ratio [Kushiro 1999]
Cloning in Arabidopsis thaliana: expressed in a lanosterol synthase deficient Saccharomyces cerevisiae strain [Shibuya 2009]
Names used in Arabidopsis thaliana: bAS [Shibuya 2009]

Protein in Catharanthus roseus: studied in [Yu 2013]
Expression in Catharanthus roseus: up-regulated (CrAS is preferentially expressed in leaf epidermis, in younger leaves and during the earlier stages of seedling development in Catharanthus roseus) [Yu 2013]
Source tissue in Catharanthus roseus: leaf (leaf epidermis is the preferred site of CrAS expression. CrAS is preferentialy expressed in younger leaves) [Yu 2013]; seed [Yu 2013]
Cloning in Catharanthus roseus: expressed in yeast [Yu 2013]
Names used in Catharanthus roseus: amyrin synthase [Yu 2013]; CrAS [Yu 2013]

Protein in Ocimum basilicum: studied in [Misra 2014]
Function in Ocimum basilicum: metabolism (functional expression of ObAS1 in Saccharomyces cerevisiae leads to the production of beta-amyrin) [Misra 2014]
Molecular weight in Ocimum basilicum: 87000 Da (calculated from cDNA) [Misra 2014]
Cloning in Ocimum basilicum: functional expression of ObAS1 in Saccharomyces cerevisiae leads to the production of beta-amyrin [Misra 2014]
Names used in Ocimum basilicum: beta-amyrin synthase [Misra 2014]; ObAS1 [Misra 2014]; Oxidosqualene cyclase [Misra 2014]

Protein in Bruguiera gymnorhiza: BAS (A8CDT2) [Basyuni 2007]
Substrates and products in Bruguiera gymnorhiza: 2,3-oxidosqualene -> beta-amyrin (product: sole product) [Basyuni 2007]
Source tissue in Bruguiera gymnorhiza: leaf [Basyuni 2007]
Variants in Bruguiera gymnorhiza: functional expression in Saccharomyces cerevisiae results in production of beta-amyrin [Basyuni 2007]
Cloning in Bruguiera gymnorhiza: expression in Saccharomyces cerevisiae [Basyuni 2007]
Names used in Bruguiera gymnorhiza: bAS [Basyuni 2007]

Protein in Centella asiatica: studied in [Yendo 2010]
Substrates and products in Centella asiatica: (S)-2,3-oxidosqualene -> beta-amyrin [Yendo 2010]
Source tissue in Centella asiatica: callus [Yendo 2010]; leaf [Yendo 2010]; root [Yendo 2010]
Names used in Centella asiatica: B-AS [Yendo 2010]

Protein in Lotus japonicus: studied in [Sawai 2006]
Substrates and products in Lotus japonicus: (S)-2,3-oxidosqualene -> beta-amyrin [Sawai 2006]
Variants in Lotus japonicus: functional expression in Saccharomyces cerevisiae mutant with disruption in oxidosqualene cyclase gene results in production of beta-amyrin [Sawai 2006]
Cloning in Lotus japonicus: expression in Saccharomyces cerevisiae [Sawai 2006]
Names used in Lotus japonicus: OSC1 [Sawai 2006]

Protein in Betula platyphylla: OSCBPY (Q8W3Z1) (var. japonica) [Zhang 2003]
Substrates and products in Betula platyphylla: 2,3-oxidosqualene -> beta-amyrin [Zhang 2003]
Variants in Betula platyphylla: functional expression in Saccharomyces cerevisiae mutant lacking lanosterol synthase activity results in production of beta-amyrin [Zhang 2003]
Cloning in Betula platyphylla: expression in Saccharomyces cerevisae [Zhang 2003]
Names used in Betula platyphylla: BPY [Zhang 2003]

References:
[Sawai 2006] Sawai, S.; Shindo, T.; Sato, S.; Kaneko, T.; Tabata, S.; Ayabe, S.; Aoki, T. Functional and structural analysis of genes encoding oxidosqualene cyclases of Lotus japonicus (2006), Plant Sci., 170, 247-257.
[Zhang 2003] Zhang, H.; Shibuya, M.; Yokota, S.; Ebizuka, Y. Oxidosqualene cyclases from cell suspension cultures of Betula platyphylla var. japonica: molecular evolution of oxidosqualene cyclases in higher plants (2003), Biol. Pharm. Bull., 26, 642-650.
[Basyuni 2007] Basyuni, M.; Oku, H.; Tsujimoto, E.; Kinjo, K.; Baba, S.; Takara, K. Triterpene synthases from the Okinawan mangrove tribe, Rhizophoraceae (2007), FEBS J., 274, 5028-5042.
[Kushiro 1999] Kushiro, T.; Shibuya, M.; Ebizuka, Y. Chimeric triterpene synthase. A possible model for multifunctional triterpene synthase (1999), J. Am. Chem. Soc., 121, 1208-1216.
[Shibuya 2009] Shibuya, M.; Katsube, Y.; Otsuka, M.; Zhang, H.; Tansakul, P.; Xiang, T.; Ebizuka, Y. Identification of a product specific beta-amyrin synthase from Arabidopsis thaliana (2009), Plant Physiol. Biochem., 47, 26-30.
[Yendo 2010] Yendo, A.C.; de Costa, F.; Gosmann, G.; Fett-Neto, A.G. Production of plant bioactive triterpenoid saponins: elicitation strategies and target genes to improve yields (2010), Mol. Biotechnol., 46, 94-104.
[Yu 2013] Yu, F.; Thamm, A.M.; Reed, D.; Villa-Ruano, N.; Quesada, A.L.; Gloria, E.L.; Covello, P.; De Luca, V. Functional characterization of amyrin synthase involved in ursolic acid biosynthesis in Catharanthus roseus leaf epidermis (2013), Phytochemistry, 91, 122-127.
[Misra 2014] Misra, R.C.; Maiti, P.; Chanotiya, C.S.; Shanker, K.; Ghosh, S. Methyl jasmonate-elicited transcriptional responses and pentacyclic triterpene biosynthesis in sweet basil (2014), Plant Physiol., 164, 1028-1044.
[Liu 2014] Liu, J.; Xie, H.; Chen, H.; Qian, Z. Cloning, prokaryotic expression, and functional identification of beta-amyrin synthase cDNA of Psammosilene tunicoides (2014), Chin. Tradit. Herbal Drugs, 45, 1456-1460 .
[Ma 2018] Ma, Y.; Yang, R.; Zhou, S.; Yin, Y.; Zhang, X.; Liu, Y. beta-Amyrin synthase, one of the most important key enzymes for triterpene skeleton formation in higher plants (2018), Pak. J. Bot., 50, 231-243 .